T98G
Organism: Homo sapiens
Source: CSPA celltype, cell type

Members (383):
- ABCC1, ABCC2, ABCC5, ACE, ACP2, ADAM10, ADCY9, ADGRA2, ADGRA3, ADGRE2, ADGRE5, ADGRG1, ADORA1, AGPS, ALCAM, AMIGO2, ANGPT1, ANO6, ANTXR1, APLP2, APMAP, ASPH, ATG9A, ATP1B1, ATP1B3, ATP6AP1, ATP6V0A1, ATP6V0A2, ATRN, AXL, B3GNT2, B4GALT3, B4GAT1, BCAM, BPNT2, BSG, BST2, BTN2A1, C1orf159, CA12, CADM1, CADM4, CALU, CAPNS1, CCDC126, CD109, CD276, CD302, CD33, CD44
- CD46, CD47, CD55, CD58, CD59, CD63, CD80, CD82, CDH10, CDH11, CDH13, CDH2, CDH6, CELSR1, CEMIP2, CERS2, CHST12, CHST7, CLCA2, CLDND1, CLEC2B, CLMP, CLPTM1, CLTC, CLU, CNNM2, CNNM3, CNNM4, COL6A2, COL6A3, COL7A1, COLEC12, COLGALT1, CP, CPD, CRTAP, CSF1, CSPG5, CTSD, DCBLD1, DCBLD2, DDR2, DMTF1, ECE1, EEF1A1, EFCAB14, EFNB1, EGFR, ELOVL4, EMC1
- EMP3, EPHA2, EPHA4, EPHB2, EPHB4, ERAP2, ERBB2, ERGIC2, F2R, F3, FAM171A1, FAM234A, FAP, FAT1, FBN1, FGFR1, FGFRL1, FKBP10, FKBP9, FKRP, FLNA, FN1, GAA, GABRA2, GABRB3, GALNT11, GBA1, GGT5, GLG1, GLT8D1, GNPTAB, GOLIM4, GOLM1, GOLM2, GPC1, GPR107, GPR155, GUSB, HEG1, HLA-DPA1, HLA-DPB1, HNRNPK, HS2ST1, HSP90B1, HSPA8, HSPD1, HSPG2, HYAL2, HYOU1, ICAM1
- ICOSLG, IFNAR1, IFNAR2, IFNGR1, IGF1R, IGF2R, IGSF1, IGSF3, IGSF8, IKBIP, IL10RB, IL17RA, IL1R1, IL1R2, IL27RA, IL4R, IL6ST, INSR, INTS12, ITGA1, ITGA11, ITGA2, ITGA3, ITGA5, ITGA6, ITGA8, ITGAV, ITGB1, ITGB8, JAG1, JAM2, KIRREL1, KITLG, L1CAM, LAMA4, LAMB1, LAMC1, LAMP1, LAMP2, LGALS3BP, LIFR, LMAN2, LMF2, LNPEP, LOX, LRP1, LRP11, LRP4, LRRC8A, LTBR
- M6PR, MDGA1, MET, MFGE8, MGAT4B, MGAT5, MIA3, MICA, MICB, MILR1, MME, MMP13, MPZL1, MRC2, MYOF, NCR3LG1, NCSTN, NECTIN1, NECTIN3, NEO1, NPTN, NPTX1, NRCAM, NRP1, NT5E, OGFOD1, OSMR, P3H1, P4HA2, PA2G4, PACC1, PBXIP1, PCDH18, PCDH7, PCDHGA9, PCDHGC3, PCYOX1, PDE4B, PDGFRA, PDGFRB, PFN1, PIEZO1, PIGS, PIGT, PKM, PLAU, PLAUR, PLD3, PLOD1, PLOD2
- PLOD3, PLXNA1, PLXNB1, PLXNB2, PLXNB3, PLXND1, POGLUT3, PON2, PPIB, PRNP, PROCR, PRSS23, PTGFRN, PTK7, PTPRF, PTPRG, PTPRJ, PTPRK, PTPRM, PTPRS, PVR, QSOX2, RCN1, ROBO1, RPL18, RPL19, RPL3, RPL32, RPL35, RPL35A, RPL37A, RTN4, RTN4R, RYR3, S1PR2, S1PR3, SCARA3, SCARB2, SDK1, SEL1L, SEMA3A, SEMA3C, SEMA4B, SEMA4D, SEMA5A, SERPINE2, SEZ6L2, SGCE, SIRPA, SLC11A2
- SLC12A9, SLC14A1, SLC19A1, SLC1A3, SLC1A4, SLC1A5, SLC22A4, SLC22A5, SLC26A2, SLC29A1, SLC2A1, SLC36A4, SLC39A10, SLC39A14, SLC39A6, SLC3A2, SLC43A3, SLC44A2, SLC46A1, SLC4A7, SLC5A3, SLC6A9, SLC7A1, SLC7A2, SLC9A7, SLC9A9, SLCO3A1, SLITRK6, SORT1, SPPL2B, SSR2, ST3GAL1, STIM1, STT3A, STT3B, SUSD2, SUSD5, SV2A, SYPL1, TENM3, TFPI, TFPI2, TFRC, THBS1, THY1, TIMP1, TM2D1, TM9SF1, TM9SF3, TMED4
- TMED9, TMEM132A, TMEM132B, TMEM181, TMEM248, TMEM30A, TMEM87A, TMEM87B, TMEM94, TMX3, TNFRSF11B, TPBG, TPP1, TSPAN13, TSPAN3, TSPAN31, TSPAN4, TSPAN6, TTYH3, TXNDC15, TYRO3, ULBP2, UNC5B, UQCRC2, VASN, VCAM1, VDAC2, VIM, VTN, WNT5A, XRCC6, YBX1, ZNF844